Possible Homo sapiens genes, matched automatically to the figure's text: SKP2, MDM2, BAD, TSC2, TSC1, RHEB, DEPTOR, ATG13, RAC1, RHOA, RAG2, RAG1, EIF4B

Caption: The PI3K/Akt/mTOR signaling pathway. RTKs, GPCRs, and Ras stimulate class I PI3K activity. PI3K generates PtdIns 3,4,5P3 from PtdIns 4,5, P2. PtdIns 3,4,5P3 attracts to the plasma membrane PDK1 which phosphorylates Akt on Thr 308. Full Akt activation requires Ser 473 phosphorylation by mTORC2. Active Akt inhibits TSC2 activity through direct phosphorylation. TSC2 is a GAP that functions in association with TSC1 to inactivate the small G protein Rheb. Akt-driven TSC1/TSC2 complex inactivation allows Rheb to accumulate in a GTP-bound state. Rheb-GTP upregulates the protein kinase activity of mTORC1. However, other signals impinge on mTORC1, including the Ras/Raf/MEK/ERK1/2/p90RSKpathway, the AMPK network, RAG 1/2, REDD 1/2, Wnt/GSK3β. mTORC1 targets p70S6K 1/2 and 4E-BP1 which are critical for translation. S6RP, eIF4B, and PCCD4 are targets of p70S6K 1/2. mTORC2 regulates actin polymerization and phosphorylates PKCα and SGK1. Arrows indicate activating events, whereas perpendicular lines highlight inhibitory events.
Paper: The Emerging Role of the Phosphatidylinositol 3-Kinase/ Akt/Mammalian Target of Rapamycin Signaling Network in Cancer Stem Cell Biology . Alberto M. Martelli, et al. Cancers (Basel). 2010 Sep;2(3):1576-1596. PMC3837323, F1
Pathway figure: PI3K/Akt/mTOR signaling pathway
